Left side:
- an N-acylethanolamine [N-acylethanolamine]: CHEBI:52640; formula C3H6NO2R, charge 0; SMILES *C(=O)NCCO
- H2O [water]: CHEBI:15377; formula H2O, charge 0; SMILES O
Right side:
- ethanolamine [ethanolaminium(1+)]: CHEBI:57603; formula C2H8NO, charge 1; SMILES [NH3+]CCO
- a fatty acid [fatty acid anion]: CHEBI:28868; formula CO2R, charge -1; SMILES *C(=O)[O-]
Reaction SMILES (left to right): *C(=O)NCCO.[H]O[H]>>[NH3+]CCO.*C(=O)[O-]
Status: approved, chemically balanced.

Literature: PMID:21562563

These participants make up RHEA:39995: an N-acylethanolamine + H2O = ethanolamine + a fatty acid
General form of 5 reaction(s):
- an N-(long-chain fatty acyl)ethanolamine + H2O = a long-chain fatty acid + ethanolamine (RHEA:17505)
- (5Z,8Z,11Z,14Z,17Z-eicosapentaenoyl) ethanolamine + H2O = (5Z,8Z,11Z,14Z,17Z)-eicosapentaenoate + ethanolamine (RHEA:35519)
- N-(9Z-hexadecenoyl) ethanolamine + H2O = (9Z)-hexadecenoate + ethanolamine (RHEA:35563)
- N-(9Z,12Z-octadecadienoyl)-ethanolamine + H2O = ethanolamine + (9Z,12Z)-octadecadienoate (RHEA:35567)
- N-(15Z-tetracosenoyl)-ethanolamine + H2O = (15Z)-tetracosenoate + ethanolamine (RHEA:63144)
